MNXR120914: RXN-1744.c

Reaction: 2 CO2 (MNXM13) + 2 succinate (MNXM25) + acetate (MNXM26) + 4 H2O (WATER) = H(+) (MNXM1) + 6 glycolate (MNXM222)
Mass and charge balanced.
Compounds:
- CO2 (MNXM13; chebi:16526), CO2, charge 0, SMILES O=C=O
- succinate (MNXM25; chebi:30031), C4H4O4, charge -2, SMILES O=C([O-])CCC(=O)[O-]
- acetate (MNXM26; chebi:30089), C2H3O2, charge -1, SMILES CC(=O)[O-]
- H2O (WATER; mnx:WATER), H2O, charge 0, SMILES [H]O[H]
- H(+) (MNXM1; mnx:PROTON), H, charge 1, SMILES [H+]
- glycolate (MNXM222; chebi:29805), C2H3O3, charge -1, SMILES O=C([O-])CO

The same reaction in each source database:
- MetaCyc RXN-1744: H+ + 6 glycolate => acetate + 2 succinate + 2 CO2 + 4 H2O
- ModelSEED rxn23730 (RXN-1744.c): H+ + 6 Glycolate = 4 H2O + 2 CO2 + Acetate + 2 Succinate
